3,6-anhydro-alpha-L-galactose dehydrogenase
Rhea reaction RHEA:40803

Enzyme classification: EC 1.2.1.92, 3,6-anhydro-alpha-L-galactose dehydrogenase
Equation: 3,6-anhydro-alpha-L-galactopyranose + NADP(+) + H2O = 3,6-anhydro-L-galactonate + NADPH + 2 H(+)
Left side:
- 3,6-anhydro-alpha-L-galactopyranose [3,6-anhydro-α-L-galactopyranose]: CHEBI:83433; formula C6H10O5, charge 0; SMILES O[C@H]1[C@@H]2OC[C@H](O[C@H]1O)[C@H]2O
- NADP(+) [NADP(3−)]: CHEBI:58349; formula C21H25N7O17P3, charge -3; SMILES NC(=O)c1ccc[n+]([C@@H]2O[C@H](COP(=O)([O-])OP(=O)([O-])OC[C@H]3O[C@@H](n4cnc5c(N)ncnc54)[C@H](OP(=O)([O-])[O-])[C@@H]3O)[C@@H](O)[C@H]2O)c1
- H2O [water]: CHEBI:15377; formula H2O, charge 0; SMILES O
Right side:
- 3,6-anhydro-L-galactonate: CHEBI:83435; formula C6H9O6, charge -1; SMILES O=C([O-])[C@@H](O)[C@@H]1OC[C@H](O)[C@H]1O
- NADPH [NADPH(4−)]: CHEBI:57783; formula C21H26N7O17P3, charge -4; SMILES NC(=O)C1=CN([C@@H]2O[C@H](COP(=O)([O-])OP(=O)([O-])OC[C@H]3O[C@@H](n4cnc5c(N)ncnc54)[C@H](OP(=O)([O-])[O-])[C@@H]3O)[C@@H](O)[C@H]2O)C=CC1
- 2 x H(+) [hydron]: CHEBI:15378; formula H, charge 1; SMILES [H+]
Reaction SMILES (left to right): [H][C@]12OC[C@]([H])(O[C@@H](O)[C@H]1O)[C@H]2O.NC(=O)C1=CC=C[N+]([C@@H]2O[C@H](COP(=O)([O-])OP(=O)([O-])OC[C@H]3O[C@@H](N4C=NC5=C4N=CN=C5N)[C@H](OP(=O)([O-])[O-])[C@@H]3O)[C@@H](O)[C@H]2O)=C1.[H]O[H]>>[H][C@@]1([C@H](O)C(=O)[O-])OC[C@H](O)[C@H]1O.NC(=O)C1=CN([C@@H]2O[C@H](COP(=O)([O-])OP(=O)([O-])OC[C@H]3O[C@@H](N4C=NC5=C4N=CN=C5N)[C@H](OP(=O)([O-])[O-])[C@@H]3O)[C@@H](O)[C@H]2O)C=CC1.[H+].[H+]
Status: approved, chemically balanced.
Cross-references: MetaCyc RXN-18853; KEGG R10862

Enzymes curated in Swiss-Prot (2 proteins, 2 organisms):
- Streptomyces coelicolor (strain ATCC BAA-471 / A3(2) / M145): SCO3486, 3,6-anhydro-alpha-L-galactose dehydrogenase (Q9RKF1; physiological direction left-to-right; experimental; PMID:33820885)
- Vibrio sp. (strain EJY3): Vejahgd, 3,6-anhydro-alpha-L-galactose dehydrogenase (H2IFE7; experimental; PMID:25156229)

Literature: PMID:25156229
